telomerase RNA component
KEGG ortholog K22183
Symbol: TERC

Pathways:
  Pathways in cancer (map05200)
  Hepatocellular carcinoma (map05225)
  Gastric cancer (map05226)

Diseases:
  Dyskeratosis congenita (H00507)
  Aplastic anemia (H01132)
  Idiopathic pulmonary fibrosis (H01299)
  Pulmonary fibrosis and/or bone marrow failure, telomere-related (H02569)

Functional classification:
  KEGG Orthology (KO) > Brite Hierarchies > RNA family > Non-coding RNAs
  Non-coding RNAs > Other eukaryotic RNA > Unclassified

Genes in model organisms:
  Homo sapiens (human): TERC
  Mus musculus (house mouse): Terc
  Rattus norvegicus (rat): Terc

References:
  Zaug AJ et al. Method for determining RNA 3' ends and application to human telomerase RNA. Nucleic Acids Res 24:532-3 (1996) PMID:8602368
